Proposed biosynthetic pathway of the new sugars attached to sipanmycin derivatives obtained in this work
New Sipanmycin Analogues Generated by Combinatorial Biosynthesis and Mutasynthesis Approaches Relying on the Substrate Flexibility of Key Enzymes in the Biosynthetic Pathway. Mónica G. Malmierca, et al. Appl Environ Microbiol. 2020 Feb;86(3):e02453-19. PMC6974644, FIG 3

Proposed biosynthetic pathway of the new sugars attached to sipanmycin derivatives obtained in this work. Sip enzymes involved are shown in bold letters. Squares mark the sugars in the final molecules of SIP-A1/SIP-B1 (blue), SIP-A2 (light orange), SIP-A2b (dark orange), and SIP-A3/SIP-B3 (green).

Automatic matches of the figure's words to Homo sapiens gene names (unchecked): NR4A3
